Organism: Mycoplasma genitalium G37
Source: MgenCyc 16.0

This is the pathway mixed acid fermentation

Identifier: FERMENTATION_PWY
Pathway class: Pathway
